Serpinb9b (MGI:MGI:894668)
GO-CAM causal activity model. Organism: Mus musculus.

Annotated activities:
- Serpinb9b acts causally upstream of or within T cell mediated cytotoxicity [direct assay: PMID 15454490]
- Serpinb9b has protein binding; input Gzmm [physical interaction: PMID 15454490]